# Trepibutone (JP19/INN)
KEGG drug D01365
Also called: Supacal (TN)

Properties
Formula: C16H22O6
Exact mass: 310.1416
Mol weight: 310.34

Efficacy
Choleretic

Classification
Anatomical Therapeutic Chemical (ATC) classification > A ALIMENTARY TRACT AND METABOLISM > A03 DRUGS FOR FUNCTIONAL GASTROINTESTINAL DISORDERS > A03A DRUGS FOR FUNCTIONAL GASTROINTESTINAL DISORDERS > A03AX Other drugs for functional gastrointestinal disorders > A03AX09 Trepibutone
Therapeutic category of drugs in Japan > 2  Agents affecting individual organs > 23  Digestive organ agents > 236  Cholagogues > 2369  Others
Drugs listed in the Japanese Pharmacopoeia > Chemicals

Comment
Therapeutic category: 2369
ATC code: A03AX09
Product: D01365<JP>

Cross-references
CAS: 41826-92-0
PubChem: 7848428
ChEBI: 32255
LigandBox: D01365
J-GLOBAL: J3.507F
